Organism: Homo sapiens
Category: Metabolic

Description:
Metabolites of Cyclacillin are predicted with biotransformer.

Proteins:
Cytochrome P450 3A4 (CYP3A4, P08684)

Compounds and other labels in the diagram:
Cyclacillin; Liver

References:
PMID 35536252, PMID 11181494, PMID 3460094, PMID 3267210

Pathway: Cyclacillin Predicted Metabolism Pathway (SMP0174519)